ADP-alpha-D-ribose 1'',2''-cyclic phosphate + H2O = ADP-alpha-D-ribose 1''-phosphate + H(+)
Rhea reaction RHEA:72083

Left side:
- ADP-alpha-D-ribose 1'',2''-cyclic phosphate [ADP-α-D-ribose 1'',2''-cyclic phosphate(3−)]: CHEBI:76596; formula C15H19N5O16P3, charge -3; SMILES Nc1ncnc2c1ncn2[C@@H]1O[C@H](COP(=O)([O-])OP(=O)([O-])OC[C@H]2O[C@@H]3OP(=O)([O-])O[C@@H]3[C@@H]2O)[C@@H](O)[C@H]1O
- H2O [water]: CHEBI:15377; formula H2O, charge 0; SMILES O
Right side:
- ADP-alpha-D-ribose 1''-phosphate [ADP-α-D-ribose 1''-phosphate(4−)]: CHEBI:58753; formula C15H20N5O17P3, charge -4; SMILES Nc1ncnc2c1ncn2[C@@H]1O[C@H](COP(=O)([O-])OP(=O)([O-])OC[C@H]2O[C@H](OP(=O)([O-])[O-])[C@H](O)[C@@H]2O)[C@@H](O)[C@H]1O
- H(+) [hydron]: CHEBI:15378; formula H, charge 1; SMILES [H+]
Reaction SMILES (left to right): NC1=C2N=CN([C@@H]3O[C@H](COP(=O)([O-])OP(=O)([O-])OC[C@H]4O[C@@H]5OP(=O)([O-])O[C@@H]5[C@@H]4O)[C@@H](O)[C@H]3O)C2=NC=N1.[H]O[H]>>NC1=NC=NC2=C1N=CN2[C@@H]1O[C@H](COP(=O)([O-])OP(=O)([O-])OC[C@H]2O[C@H](OP(=O)([O-])[O-])[C@H](O)[C@@H]2O)[C@@H](O)[C@H]1O.[H+]
Status: approved, chemically balanced.
Cross-references: MetaCyc RXN-12055

Enzymes curated in Swiss-Prot (2 proteins, 2 organisms):
- Arabidopsis thaliana (Mouse-ear cress): At4g18930, Cyclic phosphodiesterase (O04147; physiological direction left-to-right; experimental; PMID:9148938)
- Saccharomyces cerevisiae (strain ATCC 204508 / S288c) (Baker's yeast): CPD1, 2',3'-cyclic-nucleotide 3'-phosphodiesterase (P53314; physiological direction left-to-right; experimental; PMID:10734185, PMID:7929175)

Literature: PMID:7929175, PMID:10734185, PMID:11080166
